MNXR169148: pheophorbide a oxygenase

Reaction: 2 oxidized [2Fe-2S]-[ferredoxin] (MNXM1089881) + red chlorophyll catabolite (MNXM736916) = 2 reduced [2Fe-2S]-[ferredoxin] (MNXM1089882) + pheophorbide a (MNXM1108548) + O2 (MNXM735438)
Not balanced or not checked.
Compounds:
- oxidized [2Fe-2S]-[ferredoxin] (MNXM1089881; rheaG:10000)
- red chlorophyll catabolite (MNXM736916; chebi:58716), C35H36N4O7, charge -2, SMILES C=CC1=C(C)/C(=C/C2=N/C(=C3\C4=C(C(=O)[C-]3C(=O)OC)C(C)=C(CC3=C(CC)C(C)=C(C=O)N3)N4)[C@@H](CCC(=O)[O-])[C@@H]2C)NC1=O
- reduced [2Fe-2S]-[ferredoxin] (MNXM1089882; rheaG:10001)
- pheophorbide a (MNXM1108548; chebi:58687), C35H34N4O5, charge -2, SMILES C=CC1=C(C)/C2=C/C3=N/C(=C4\C5=C(C(=O)[C-]4C(=O)OC)C(C)=C(/C=C4\N=C(/C=C/1N2)C(C)=C4CC)N5)[C@@H](CCC(=O)[O-])[C@@H]3C
- O2 (MNXM735438; chebi:15379), O2, charge 0, SMILES O=O
EC numbers: 1.14.15.17 (pheophorbide a oxygenase)

The same reaction in each source database:
- Rhea 48140: pheophorbide a + 2 reduced [2Fe-2S]-[ferredoxin] + O2 + 2 H(+) = red chlorophyll catabolite + 2 oxidized [2Fe-2S]-[ferredoxin]
